Inactivated, 5-HTR (serotonin receptors) leads to Reduced levels of BDNF
Key event relationship 3851, AOP-Wiki
Upstream event: Inactivated, 5-HTR (serotonin receptors)
Downstream event: Reduced levels of BDNF

Part of:
- Mental stress to agitation (AOP 222)